15-Deoxy-PGJ2 (cpd10415) in ModelSEED biochemistry

formula C20H27O3, charge -1, mass 315.0; SMILES CCCCC/C=C/C=C1/C(=O)C=C[C@@H]1C/C=C\CCCC(=O)[O-]; InChIKey VHRUMKCAEVRUBK-GODQJPCRSA-M

Synonyms: (5Z,12E,14E)-11-oxoprosta-5,9,12,14-tetraen-1-oate; 11-oxo-5Z,9,12E,14E-prostatetraenoate; 11-oxo-5Z,9,12E,14E-prostatetraenoate(1-); 15-Deoxy-delta-12,14-PGJ2; 15-Deoxy-delta-12,14-prostaglandin J2; 15-deoxy-Delta(12,14)-prostaglandin J2; 15-deoxy-Delta-12,14-prostaglandin J2; 15-deoxy-delta12,14-prostaglandin J2

KEGG C14717; MetaCyc CPD-21230; ChEBI 85236

Formed in:
- delta-12-PGJ2 <=> H2O + 15-Deoxy-PGJ2 (rxn04870)
- H2O + 11-oxo-5Z,9,12E,14E-prostatetraenoate => H+ + Glycerol + 15-Deoxy-PGJ2 (rxn52079)